5-oxoprolinase (OPLAH, UniProt O14841)

Organism: Homo sapiens
EC: 3.5.2.9
Copies in the complex: 2

Function
Catalyzes the cleavage of 5-oxo-L-proline to form L-glutamate coupled to the hydrolysis of ATP to ADP and inorganic phosphate.

Reactions catalysed
Adenosine triphosphate + Pyroglutamic acid + 2 Water => Adenosine diphosphate + Phosphoric acid + L-Glutamic acid